DDX11L9 (Homo sapiens): relations recorded in Comparative Toxicogenomics Database

DDX11L9 is affected by Diallyl sulfide [PMID 36758788]; Lactic Acid [PMID 30851411].